Biosynthesis of nystatin A1 in Streptomyces noursei ATCC 11455

Organism: Streptomyces noursei ATCC 11455 (NCBI taxon 316284)
Biosynthetic class: PKS, Type I; saccharide, hybrid/tailoring (glycosyltransferase nysDI)
Locus: AF263912.1. Evidence linking the locus to the compound: Knock-out studies
Annotation: completeness complete, quality questionable.

Compounds
- nystatin A1: C47H75NO17, 925.5035 Da; SMILES C[C@H]1/C=C/C=C/CC/C=C/C=C/C=C/C=C/[C@@H](C[C@H]2[C@@H]([C@H](C[C@](O2)(C[C@H]([C@@H](CC[C@H](C[C@H](C[C@H](CC(=O)O[C@H]([C@@H]([C@@H]1O)C)C)O)O)O)O)O)O)O)C(=O)O)O[C@H]3[C@H]([C@H]([C@@H]([C@H](O3)C)O)N)O; bioactivity: antifungal; database ids pubchem:11286230

Assembly line
Module 1 on nysA (PKS modular): ketosynthase - acyltransferase - dehydratase - ACP
Module 2 on nysB (PKS modular): ketosynthase - acyltransferase - ketoreductase (stereochemistry B) - ACP
Module 3 on nysB (PKS modular): ketosynthase - acyltransferase - ketoreductase (stereochemistry B) - ACP
Module 4 on nysC (PKS modular): ketosynthase - acyltransferase - dehydratase - ketoreductase (stereochemistry A) - ACP
Module 5 on nysC (PKS modular): ketosynthase - acyltransferase - dehydratase - ketoreductase (stereochemistry A) - ACP
Module 6 on nysC (PKS modular): ketosynthase - acyltransferase - dehydratase - enoylreductase - ketoreductase (stereochemistry A) - ACP
Module 7 on nysC (PKS modular): ketosynthase - acyltransferase - dehydratase - ketoreductase (stereochemistry A) - ACP
Module 8 on nysC (PKS modular): ketosynthase - acyltransferase - dehydratase - ketoreductase (stereochemistry A) - ACP
Module 9 on nysC (PKS modular): ketosynthase - acyltransferase - dehydratase - ketoreductase (stereochemistry A) - ACP
Module 10 on nysI (PKS modular): ketosynthase - acyltransferase - ketoreductase (stereochemistry B) - ACP
Module 11 on nysI (PKS modular): ketosynthase - acyltransferase - ketoreductase (stereochemistry B) - ACP
Module 12 on nysI (PKS modular): ketosynthase - acyltransferase - ketoreductase (stereochemistry A) - ACP
Module 13 on nysI (PKS modular): ketosynthase - acyltransferase - ketoreductase (stereochemistry A) - ACP
Module 14 on nysI (PKS modular): ketosynthase - acyltransferase - ketoreductase (stereochemistry A) - ACP
Module 15 on nysI (PKS modular): ketosynthase - acyltransferase - ketoreductase (stereochemistry A) - ACP
Module 16 on nysJ (PKS modular): ketosynthase - acyltransferase - dehydratase - enoylreductase - ketoreductase (stereochemistry A) - ACP
Module 17 on nysJ (PKS modular): ketosynthase - acyltransferase - ketoreductase (stereochemistry A) - ACP
Module 18 on nysJ (PKS modular): ketosynthase - acyltransferase - dehydratase - ketoreductase (stereochemistry A) - ACP
Module 19 on nysK (PKS modular): ketosynthase - acyltransferase - dehydratase - ketoreductase - thioesterase - ACP

Genes, in cluster order
- nysF (AAF71762.1): nysF. role: activation / processing (shown by knock-out); domain order ACPS
- nysG (AAF71763.1): nysG. role: transport (shown by knock-out)
- nysH (AAF71764.1): nysH. role: transport (shown by knock-out)
- nysDIII (AAF71765.1): nysDIII. role: precursor biosynthesis (shown by activity assay); domains RmlD_sub_bind
- nysI (AAF71766.1): nysI. role: scaffold biosynthesis; domain order PKS_Docking_Nterm - PKS_KS(Modular-KS) - PKS_AT - PKS_DH - PKS_KR - ACP - PKS_KS(Modular-KS) - PKS_AT - PKS_KR - ACP - PKS_KS(Modular-KS) - PKS_AT - PKS_KR - ACP - PKS_KS(Modular-KS) - PKS_AT - PKS_KR - PKS_PP - PKS_KS(Modular-KS) - PKS_AT - PKS_KR - ACP - PKS_KS(Modular-KS) - PKS_AT - PKS_KR - PKS_PP - PKS_Docking_Cterm
- nysJ (AAF71767.1): nysJ. role: scaffold biosynthesis; domain order PKS_KS(Modular-KS) - PKS_AT - PKS_DH - PKS_ER - PKS_KR - PKS_PP - PKS_KS(Modular-KS) - PKS_AT - PKS_KR - ACP - PKS_KS(Modular-KS) - PKS_AT - PKS_DH - PKS_KR - PKS_PP - PKS_Docking_Cterm
- nysK (AAF71768.1): nysK. role: scaffold biosynthesis; domain order PKS_Docking_Nterm - PKS_KS(Modular-KS) - PKS_AT - PKS_DH - PKS_KR - PKS_PP - Thioesterase
- nysL (AAF71769.1): nysL. role: tailoring (shown by activity assay); domains p450
- nysM (AAF71770.1): nysM. role: activation / processing
- nysN (AAF71771.1): nysN. role: tailoring (shown by knock-out); domains p450
- nysDII (AAF71772.1): nysDII. role: precursor biosynthesis; domains DegT_DnrJ_EryC1, Aminotran_1_2, Aminotran_5
- nysDI (AAF71773.1): nysDI. role: tailoring (shown by knock-out)
- nysA (AAF71774.1): nysA. role: scaffold biosynthesis (shown by knock-out); domain order PKS_KS(Modular-KS) - PKS_AT - PKS_DH - PKS_PP - PKS_Docking_Cterm
- nysB (AAF71775.1): nysB. role: scaffold biosynthesis; domain order PKS_Docking_Nterm - PKS_KS(Modular-KS) - PKS_AT - PKS_KR - ACP - PKS_KS(Modular-KS) - PKS_AT - PKS_KR - PKS_PP - PKS_Docking_Cterm
- nysC (AAF71776.1): nysC. role: scaffold biosynthesis (shown by knock-out); domain order PKS_KS(Modular-KS) - PKS_AT - PKS_DH - PKS_KR - ACP - PKS_KS(Modular-KS) - PKS_AT - PKS_DH - PKS_KR - ACP - PKS_KS(Modular-KS) - PKS_AT - PKS_DH - PKS_ER - PKS_KR - ACP - PKS_KS(Modular-KS) - PKS_AT - PKS_DH - PKS_KR - ACP - PKS_KS(Modular-KS) - PKS_AT - PKS_DH - PKS_KR - ACP - PKS_KS(Modular-KS) - PKS_AT - PKS_DH - PKS_KR - ACP - PKS_Docking_Cterm
- nysE (AAF71777.1): nysE. predicted role: biosynthetic, additional; domain order Thioesterase
- nysRI (AAF71778.1): nysRI. role: regulation (shown by knock-out)
- nysRII (AAF71779.1): nysRII. role: regulation (shown by knock-out)
- nysRIII (AAF71780.1): nysRIII. role: regulation (shown by knock-out)
- AAF71781.1: ORF4. role: regulation (shown by knock-out)
- AAF71782.1: ORF3
- AAF71783.1: ORF2. predicted role: regulatory

References: PMID 10873841